Leaf adaxial epidermis, leaf
Zea mays, GreenCells

Tissue: leaf

Published markers (1):
- Zm00001d002005:  -; pcmdb
